SBML model, repository matthiaskoenig/sbmlutils: Cressman_et_al_JCNS_1_reducedmodel.ode

XPP model
This model was converted from XPP ode format to SBML using sbmlutils-0.1.5a6.
# This is the reduced model for the ion concentrations # published in Cressman et al., JCNS 26, 159-170 (2009). # # The variables are: # ki = intracellular potassium concentration # ko = extracellular potassium concentration # nai = intracellular sodium concentration # nao = extracellular sodium concentration # # The parameters of interest are # rho = strength of pumps # epsilon = diffusion constant for potassium diffusion from the extracellular space to the bath # kbath = bath potassium concentration # glia = strength of glia
par rho=01.25, epsilon=1.2, kbath=4.0, glia=66
# Below are the fits to the average potassium and sodium membrane currents. # The published paper has a few typographical errors. Most importantly, note # the factors in the expression for g2, and the expression for g3 should read # g3=(expression)*(the expresion below it, which is mislabeled as g4). One # should cross out the "g4=". # # na_ratio represents the ratio nai/naout; k_ratio represents the ratio ko/ki. # # The following are the equations for the fits appear in the paper # taking the typo described above into account. # # g1(na_ratio)=420.0*(1.0-0.75*(1.0-0.93*exp(-2.6*na_ratio))^(1/3)) # g2(k_ratio,na_ratio)=exp(2.0*(1.0-7.41*k_ratio)/(1.0+exp(-2.6*na_ratio))) # See typo note above about g3 # g3(k_ratio,na_ratio)=((1.0/(1+exp(35.7*(1.0+1.94*na_ratio-24.3*k_ratio))))^5)*((1.0/(1+exp(0.88*(1.0+1.48*na_ratio-24.6*k_ratio))))^5) # glk(k_ratio)=2.6*exp(-32.5*k_ratio) # Ik(k_ratio,na_ratio)=g1(na_ratio)*g2(k_ratio,na_ratio)*g3(k_ratio,na_ratio)+glk(k_ratio) # Ina(k_ratio,na_ratio)=g1(na_ratio)*g2(k_ratio,na_ratio)*g3(k_ratio,na_ratio)+1.5 # # However, the following very slightly different equations are what were actually used # to generate the figures in the paper # g1(na_ratio)=420.0*(1.0-0.75*(1.0-0.93*exp(-2.6*na_ratio))^(0.3)) g2(k_ratio,na_ratio)=exp((1.0-7.41*k_ratio)/(1.94+1.98*exp(-2.6*na_ratio))) g3(k_ratio,na_ratio)=((1.0/(1+exp(35.7*(1.0+1.94*na_ratio-24.3*k_ratio))))^5)*((1.0/(1+exp(0.88*(1.0+1.48*na_ratio-24.6*k_ratio))))^5) glk(k_ratio)=2.6*exp(-32.5*k_ratio) Ik(k_ratio,na_ratio)=0.94*(g1(na_ratio)*g2(k_ratio,na_ratio)*g3(k_ratio,na_ratio)+glk(k_ratio)) Ina(k_ratio,na_ratio)=g1(na_ratio)*g2(k_ratio,na_ratio)*g3(k_ratio,na_ratio)+1.5
########
ipumps=(rho/(1.0+exp((25-nai)/3)))*(1.0/(1.0+exp(5.5-ko))) iglia=glia/(1.0+exp((18.0-ko)/2.5)) idiff=epsilon*(ko-kbath)
ki=140.0+(18.0-nai) nao=144.0-7.0*(nai-18.0) # In the following equation, the published paper has a minus sign that should be ignored. ko'=0.33*Ik((ko/ki),(nai/nao))-14.0*ipumps-iglia-idiff nai'=0.04714*Ina((ko/ki),(nai/nao))-3.0*ipumps
####
@ TOTAL=1000,BOUND=10000 done
This file has been produced by sbmlutils.
Copyright © 2017 Matthias Koenig
Redistribution and use of any part of this model, with or without modification, are permitted provided that the following conditions are met:
Redistributions of this SBML file must retain the above copyright notice, this list of conditions and the following disclaimer.
Redistributions in a different form must reproduce the above copyright notice, this list of conditions and the following disclaimer in the documentation and/or other materials provided with the distribution.


Rules and equations
- d(ko)/dt = 0.33 * Ik(ko / ki, nai / nao) - 14 * ipumps - iglia - idiff
- d(nai)/dt = 0.04714 * Ina(ko / ki, nai / nao) - 3 * ipumps
- (variable not named in the file) = 420 * (1 - 0.75 * (1 - 0.93 * exp((-2.6) * na_ratio))^0.3)
- (variable not named in the file) = exp((1 - 7.41 * k_ratio) / (1.94 + 1.98 * exp((-2.6) * na_ratio)))
- (variable not named in the file) = (1 / (1 + exp(35.7 * (1 + 1.94 * na_ratio - 24.3 * k_ratio))))^5 * (1 / (1 + exp(0.88 * (1 + 1.48 * na_ratio - 24.6 * k_ratio))))^5
- (variable not named in the file) = 2.6 * exp((-32.5) * k_ratio)
- (variable not named in the file) = 0.94 * (g1(na_ratio) * g2(k_ratio, na_ratio) * g3(k_ratio, na_ratio) + glk(k_ratio))
- (variable not named in the file) = g1(na_ratio) * g2(k_ratio, na_ratio) * g3(k_ratio, na_ratio) + 1.5
- ipumps = rho / (1 + exp((25 - nai) / 3)) * 1 / (1 + exp(5.5 - ko))
- iglia = glia / (1 + exp((18 - ko) / 2.5))
- idiff = epsilon * (ko - kbath)
- ki = 140 + 18 - nai
- nao = 144 - 7 * (nai - 18)

Functions
- max(x, y) = {x if x > y; otherwise y}
- min(x, y) = {x if x < y; otherwise y}
- heav(x) = {0 if x < 0; 1 if x > 0}

Parameters
rho = 1.25; epsilon = 1.2; kbath = 4; glia = 66; ko; nai